Relations of Homo sapiens ZNF224 in Comparative Toxicogenomics Database, through Pathway Commons
This database curates links between chemicals and genes. Its gene-to-gene pairs are inferred by rule, often only because both genes are linked to the same chemical, so the cited papers may not show a direct effect.

ZNF224 has its expression controlled by NOG [PMID 27188386].
ZNF224 is affected by 4,4'-sulfonyldiphenol [PMID 31601247]; Arsenic Trioxide [PMID 15894607]; CGP 52608 [PMID 28238834]; Manganese [PMID 17175027]; Resveratrol [PMID 23557933]; acrolein [PMID 32699268]; aflatoxin B1 [PMID 27153756]; all-trans-retinoic acid [PMID 15894607, 33167477]; alpha-pinene [PMID 32699268]; amphotericin B [PMID 28534445]; benzo[a]pyrene [PMID 22316170]; bisphenol A [PMID 29275510, 31715268]; cadmium atom [PMID 35301059]; cadmium dichloride [PMID 26314618]; copper(II) oxide [PMID 22077320]; copper(II) sulfate [PMID 19549813]; cyclosporin A [PMID 25562108]; dioxygen [PMID 17175027]; disodium selenite [PMID 18175754]; dorsomorphin [PMID 27188386]; endosulfan [PMID 26722802]; ethyl methanesulfonate [PMID 23649840]; folic acid [PMID 21867686]; formaldehyde [PMID 20655997]; fulvestrant [PMID 31601247].
ZNF224 is affected by geraniol [PMID 27683099]; manganese(II) chloride [PMID 17175027]; methyl methanesulfonate [PMID 23649840]; methylmercury chloride [PMID 28001369]; ozone [PMID 32699268]; paracetamol [PMID 26690555]; perfluorooctane-1-sulfonic acid [PMID 27153767]; phenylmercury acetate [PMID 26272509, 27188386]; silicon dioxide [PMID 23806026]; sodium arsenite [PMID 34032870]; sunitinib [PMID 31533062]; trichostatin A [PMID 24935251]; urethane [PMID 28818685]; valproic acid [PMID 28001369]; volatile organic compound [PMID 32699268].
ZNF224 is in a complex with RORA.